Causal activity model. Organism: Saccharomyces cerevisiae S288C.

1. L-glutamine:D-fructose-6-phosphate transaminase (isomerizing) activity, enabled by GFA1 [GO_REF:0000123]
   beta-D-fructofuranose 6-phosphate + L-glutamine zwitterion => D-glucosamine 6-phosphate + L-glutamic acid [GO_REF:0000123]
   occurs in: cytosol [GO_REF:0000123]
   part of: UDP-N-acetylglucosamine biosynthetic process [GO_REF:0000123]
   provides input for step 2 (GNA1 glucosamine 6-phosphate N-acetyltransferase activity) [GO_REF:0000123]
2. glucosamine 6-phosphate N-acetyltransferase activity, enabled by GNA1 [GO_REF:0000123]
   D-glucosamine 6-phosphate + acetyl-CoA => hydron + coenzyme A + N-acetyl-D-glucosamine 6-phosphate [GO_REF:0000123]
   occurs in: cytosol [GO_REF:0000123]
   part of: UDP-N-acetylglucosamine biosynthetic process [GO_REF:0000123]
   provides input for step 3 (PCM1 phosphoacetylglucosamine mutase activity) [GO_REF:0000123]
3. phosphoacetylglucosamine mutase activity, enabled by PCM1 [GO_REF:0000123]
   N-acetyl-D-glucosamine 6-phosphate => N-acetyl-alpha-D-glucosamine 1-phosphate [GO_REF:0000123]
   occurs in: cytosol [GO_REF:0000123]
   part of: UDP-N-acetylglucosamine biosynthetic process [GO_REF:0000123]
   provides input for step 4 (QRI1 UDP-N-acetylglucosamine diphosphorylase activity) [GO_REF:0000123]
4. UDP-N-acetylglucosamine diphosphorylase activity, enabled by QRI1 [GO_REF:0000123]
   hydron + UTP + N-acetyl-alpha-D-glucosamine 1-phosphate => diphosphoric acid + UDP-N-acetyl-alpha-D-glucosamine [GO_REF:0000123]
   occurs in: cytosol [GO_REF:0000123]
   part of: UDP-N-acetylglucosamine biosynthetic process [GO_REF:0000123]

Gene products: GFA1, GNA1, PCM1, QRI1

Model: UDP-N-acetylglucosamine biosynthesis